Cyclic GMP in Liver Cirrhosis—Role in Pathophysiology of Portal Hypertension and Therapeutic Implications
Cyclic GMP in Liver Cirrhosis—Role in Pathophysiology of Portal Hypertension and Therapeutic Implications. Wolfgang Kreisel, et al. Int J Mol Sci. 2021 Oct;22(19):10372. PMC8508925, F4

Potential role of cGMP in hepatic encephalopathy. Hyperammonemia reduces the function of the glutamate-nitric oxide-cGMP pathway. Activation of NMDA receptors leads to increased intracellular calcium in the postsynaptic neuron. Calcium binds to calmodulin, which in turn activates function of calcium/calmodulin-dependent protein kinase II (CaMKII) by phosphorylation. CaMKII itself phosphorylates neuronal NO-synthase, reducing its activity and NO formation. This results in reduced synthesis of cGMP, leading to reduced learning ability. NMDA-receptor; ↑ increased expression; ↑↑ markedly increased expression; ↑ increased concentration; ↓ decreased concentration.
